Relations of Homo sapiens NCAPG2 in Comparative Toxicogenomics Database, through Pathway Commons
Pathway Commons computed the links between genes from records about chemicals. Many just mean that two genes share a chemical or a treatment in the cited papers.

NCAPG2 has its state changed by AQP7 [PMID 11972053, 32406909]; AQP9 [PMID 11972053, 19341753, 32406909]; AS3MT [PMID 28537708, 32406909]; CTSL [PMID 23968587, 32406909]; GSTO1 [PMID 16930657, 32406909]; PNP [PMID 12928150, 19248796, 32406909]; SLCO1B1 [PMID 16479312, 32406909].
NCAPG2 is affected by 17beta-estradiol [PMID 19167446]; 2-palmitoylglycerol [PMID 37199045]; 3',5'-cyclic UMP; 3,3',5-triiodo-L-thyronine [PMID 23397585]; Dasatinib [PMID 20579391]; Enterolactone [PMID 19167446]; N-Nitrosopyrrolidine [PMID 32234424]; Resveratrol [PMID 19167446]; Vitamin E [PMID 19244175]; aflatoxin B1 [PMID 20106945]; all-trans-retinoic acid [PMID 33167477]; arsenite(3-) [PMID 32406909]; azathioprine [PMID 22623647]; benzo[a]pyrene diol epoxide I [PMID 20382639]; bisphenol A [PMID 25181051, 29275510, 30816183, 31601247]; cadmium atom [PMID 21120746]; cadmium dichloride [PMID 26472689]; calcitriol [PMID 21592394]; carbamazepine [PMID 25979313]; cisplatin [PMID 21151649, 27594783]; cobalt dichloride [PMID 19320972]; coumestrol [PMID 19167446]; cyclosporin A [PMID 20106945, 25562108]; diallyl trisulfide [PMID 34995734]; dioxygen [PMID 26516004].
NCAPG2 is affected by folic acid [PMID 24657277]; fulvestrant [PMID 31601247]; ivermectin [PMID 32959892]; lucanthone [PMID 21148553]; methotrexate [PMID 24657277]; methyl methanesulfonate [PMID 23649840]; methylarsonous acid [PMID 24625837]; palbociclib [PMID 22869556]; paracetamol [PMID 22230336, 29067470, 33387578]; phenethyl isothiocyanate [PMID 26678675]; quercetin [PMID 21632981]; ribonucleotide; sodium arsenite [PMID 21925251, 29301061, 29361514]; sunitinib [PMID 31533062]; tert-butyl hydroperoxide [PMID 15336504]; testosterone [PMID 21592394].
NCAPG2 is in a complex with G3BP1.